Pathway: L-serine biosynthesis
Organism: Azobacteroides pseudotrichonymphae genomovar. CFP2

Class: Amino-acid biosynthesis

Sub-pathway: L-serine from 3-phospho-D-glycerate
Step 2 of 3: Phosphoserine aminotransferase, gene serC (CFPG_221), UniProt B6YQL2, EC 2.6.1.52
  O-phospho-L-serine + 2-oxoglutarate = 3-phosphooxypyruvate + L-glutamate [RHEA:14329]
  4-(phosphooxy)-L-threonine + 2-oxoglutarate = (R)-3-hydroxy-2-oxo-4-phosphooxybutanoate + L-glutamate [RHEA:16573]
  Cofactors: pyridoxal 5'-phosphate
  Location: Cytoplasm
  Function: Catalyzes the reversible conversion of 3-phosphohydroxypyruvate to phosphoserine and of 3-hydroxy-2-oxo-4-phosphonooxybutanoate to phosphohydroxythreonine.
  Evidence for the pathway: by sequence model
